WNK2 (Homo sapiens): relations recorded in HumanCyc
These relations were computed from reaction records, so a cited paper may support only one of the underlying steps.

WNK2 catalyses a step that follows the step catalysed by OGA [PMID 11788610].